MNXR198016: 1-O-feruloyl-beta-D-glucose:betanin feruloyltransferase

Reaction: D-glucose + Lampranthin II = Betanin + 1-O-[(E)-feruloyl]-beta-D-glucose
Mass and charge balanced.
Compounds:
- D-glucose (MNXM1364061; chebi:4167), C6H12O6, charge 0, SMILES OC[C@H]1OC(O)[C@H](O)[C@@H](O)[C@@H]1O
- Lampranthin II (MNXM1371043; seedM:cpd05459), C34H32N2O16, charge -2, SMILES COC1=CC(/C=C/C(=O)OC[C@H]2O[C@@H](OC3=CC4=C(C=C3O)/[N+](=C/CC3=CC(C(=O)[O-])=N[C@H](C(=O)[O-])C3)[C@H](C(=O)[O-])C4)[C@H](O)[C@@H](O)[C@@H]2O)=CC=C1O
- Betanin (MNXM1371652; seedM:cpd05447), C24H24N2O13, charge -2, SMILES O=C([O-])C1=N[C@H](C(=O)[O-])CC(C/C=[N+]2/C3=CC(O)=C(O[C@@H]4O[C@H](CO)[C@@H](O)[C@H](O)[C@H]4O)C=C3C[C@H]2C(=O)[O-])=C1
- 1-O-[(E)-feruloyl]-beta-D-glucose (MNXM13920; chebi:81321), C16H20O9, charge 0, SMILES COC1=CC(/C=C/C(=O)O[C@@H]2O[C@H](CO)[C@@H](O)[C@H](O)[C@H]2O)=CC=C1O
EC numbers: 2.3.1.-

The same reaction in each source database:
- ModelSEED rxn14211 (1-O-feruloyl-beta-D-glucose:betanin feruloyltransferase; R08823): Betanin + 1-Feruloyl-D-glucose = D-Glucose + Lampranthin II
